Cavin2 (MGI:MGI:99513)
Organism: Mus musculus
Type: Gene Ontology causal activity model

Annotated activities:
- Cavin2 acts causally upstream of or within positive regulation of transcription by RNA polymerase II [sequence orthology: PMID 18332105]
Other statements:
- Cavin2 (located in cytoplasm) [sequence orthology: PMID 18332105]